Organism: Bacillus subtilis 168
Source: SubtiWiki

Genes in order:
1. nupN (BSU_31540): lipoprotein, part of guanosine transporter
2. nupO (BSU_31550): ABC transporter for guanosine
3. nupP (BSU_31560): ABC transporter for guanosine
4. nupQ (BSU_31570): ABC transporter for guanosine

Repressed by: codY
Sigma factor: sigA

Operon: nupN to nupQ operon
